GABRB1
Organism: Homo sapiens
Protein name: Gamma-aminobutyric acid receptor subunit beta-1

Ligands in cell-cell communication lists:
1. gamma-Aminobutyric acid: listed by MEBOCOST, MetaLinksDB; metabolite receptor; metabolite activation; score 983
2. GABA (made or released through GAD1+GAD2+SLC32A1): listed by NeuronChatDB; Neurotransmitter
3. NPTN (Neuroplastin): listed by NicheNet v1; predicted